Pathway figure: The lipid regulatory pathway based on the nutritional sensing mechanisms
Paper: The double mutation of cytochrome P450's and fatty acid desaturases affect lipid regulation and longevity in C. elegans. Soudabeh Imanikia, et al. Biochem Biophys Rep. 2015 Jul;2:172-178. PMC5668661, F4
Automatic matches of the figure's words to Caenorhabditis elegans gene names (unchecked): mod-1, daf-2, ser-6, cyp-35A5, mdt-15, cyp-35A2, cyp-35C1, daf-16, nhr-49, sbp-1, nhr-80, fat-5, fat-7, fat-6

Caption: The lipid regulatory pathway based on the nutritional sensing mechanisms. The original pathway, published by Watts in 2009 , was expanded to include the findings uncovered by this study (shown in green). Note that only the Δ9 desaturase fat-5 (not fat-6 or fat-7) was investigated. Abbreviations: TGF-β, transforming growth factor-β; SREBP, sterol regulatory element-Binding protein; NHR, nuclear hormone receptor.
